Curated chemical-gene interactions, Comparative Toxicogenomics Database
Organism: Homo sapiens

The compound results in increased activity of protein:
- CAT (PMID 21044678)

Interactions in context:
- the compound inhibits the reaction [Hydrogen Peroxide results in decreased activity of CAT protein] (PMID 21044678)

Compound: 7-(3,4 dihydroxyphenyl)-5-hydroxy-1-phenyl-1-heptene (MeSH C558047)
